Organism: Mycoplasma genitalium G37
Source: MgenCyc 16.0

This is the pathway UDP-galactose biosynthesis (salvage pathway from galactose using UDP-glucose)

Identifier: GALACTMETAB_PWY
Pathway class: Pathway
